lysozyme
KEGG ortholog K01185
EC: 3.2.1.17

[Functional classification]
KEGG Orthology (KO) > Not Included in Pathway or Brite > Unclassified: metabolism > Enzymes with EC numbers
Enzymes > 3. Hydrolases > 3.2  Glycosylases > 3.2.1  Glycosidases, i.e. enzymes that hydrolyse O- and S-glycosyl compounds > 3.2.1.17  lysozyme

[Genes in model organisms]
Escherichia coli K-12 MG1655: rrrD, rrrQ

[Cross-references]
COG: COG3772
GO: 0003796
CAZy: GH24

[References]
Srividhya KV and Krishnaswamy S. Subclassification and targeted characterization of prophage-encoded two-component cell lysis cassette. J Biosci 32:979-90 (2007) doi:10.1007/s12038-007-0097-x
